Pathway: N(7)-methylguanine-tRNA biosynthesis
Organism: Drosophila melanogaster (Fruit fly)

Class: tRNA modification

Member: tRNA (guanine-N(7)-)-methyltransferase, gene Mettl1, UniProt O77263, EC 2.1.1.33
  guanosine(46) in tRNA + S-adenosyl-L-methionine = N(7)-methylguanosine(46) in tRNA + S-adenosyl-L-homocysteine [RHEA:42708] PMID:39317727
  Location: Nucleus
  Function: Catalytic component of Mettl1-wuho methyltransferase complex that mediates the formation of N(7)-methylguanine in a subset of RNA species, such as tRNAs, mRNAs and microRNAs (miRNAs) (PubMed:39317727). Catalyzes the formation of N(7)-methylguanine at position 46 (m7G46) in a subset of tRNAs that contain the 5'-RAGGU-3' motif within the variable loop (By similarity) (PubMed:39317727). M7G46 interacts with C13-G22 in the D-loop to stabilize tRNA tertiary structure and protect tRNAs from decay (By similarity). Required for the elongation step of spermatid formation (PubMed:39317727).
  Evidence for the pathway: by sequence model
Member: tRNA (guanine-N(7)-)-methyltransferase non-catalytic subunit wuho, gene wuho, UniProt Q9W415
  Location: Nucleus. Cytoplasm
  Function: Required for the Mettl1-dependent formation of N(7)-methylguanine at position 46 (m7G46) in tRNA (By similarity) (PubMed:39317727). In the Mettl1-wuho methyltransferase complex, it is required to stabilize and induce conformational changes of the catalytic subunit (By similarity). Required for binding of nanos mRNA and repression of translation by the mei-P26-bgcn-bam-sxl complex (PubMed:31941704). May cooperate with mei-P26 and nanos to derepress the BMP signaling pathway (PubMed:31941704). May cooperate with mei-P26 to suppress expression of a subset of microRNAs (PubMed:31941704). May cooperate with mei-P26 to regulate bam expression levels in germline cells during gametogenesis (PubMed:31941704). Required to promote mitosis to meiosis transition during gametogenesis (PubMed:31941704). May regulate germline cell division in part by regulating ribosome biogenesis (PubMed:31941704).
  Evidence for the pathway: by sequence model
